Signaling pathway according to KEGG (A) NAFLD and (B) PPAR
In silico and cheminformatics prediction with experimental validation of an adipogenesis cocktail, sorafenib with rosiglitazone for HCC dedifferentiation. Aya Anis, et al. J Genet Eng Biotechnol. 2024 Dec;22(4). PMC11600669, F1

Signaling pathway according to KEGG (A) NAFLD and (B) PPAR.https://www.kegg.jp/kegg-bin/search_pathway_text?map=map&keyword=adipose+tissue&mode=1&viewImage=trueandhttps://www.genome.jp/kegg-bin/show_pathway?hsadd03320 respectively

Possible Homo sapiens genes, matched automatically to the figure's text: NDUFA13, CAST, APOA1, LPL, CPE, ILK
